Kinetic measurements of one enzymatic reaction
Homo sapiens: [heparan sulfate]-glucosamine N-sulfotransferase (EC 2.8.2.8), NDST1 (P52848). Source: A role of Lys614 in the sulfotransferase activity of human heparan sulfate N-deacetylase/N-sulfotransferase (PMID 9744796).
  forward direction; recombinant; pH 7, 37 °C; concentration(N-Desulfoheparin) 0.1 to 0.2 mg/ml, Km(3'-Phosphoadenylyl sulfate) 2.1e-06 M, concentration(unknown compound) 0.0002 mg/ml

Reaction: 3'-Phosphoadenylyl sulfate + N-Desulfoheparin <-> Adenosine 3',5'-bisphosphate + Heparin (SABIO-RK)
MetaNetX Reaction: MNXR151510